Cdc26 (MGI:MGI:1913690)
Organism: Mus musculus
Type: Gene Ontology causal activity model

Annotated activities:
- Cdc26 has no recorded molecular function [no data found: GO_REF:0000015]
Other statements:
- Cdc26 (part of anaphase-promoting complex) [sequence orthology: GO_REF:0000008]